MNXR187994: GA12-aldehyde monooxygenase

Reaction: gibberellin A12 (MNXM496901) + Flavin (MNXM729101) + H2O (WATER) = gibberellin A12 aldehyde (MNXM525869) + Reduced flavin (MNXM728242) + O2 (MNXM735438)
Not balanced or not checked.
Compounds:
- gibberellin A12 (MNXM496901; chebi:58627), C20H26O4, charge -2, SMILES C=C1C[C@]23C[C@H]1CC[C@H]2[C@]1(C)CCC[C@@](C)(C(=O)[O-])[C@H]1[C@@H]3C(=O)[O-]
- Flavin (MNXM729101; seedM:cpd11630), C12H9N4O2*, charge 0, SMILES [*]N1C2=CC(C)=C(C)C=C2N=C2C(=O)NC(=O)N=C21
- H2O (WATER; mnx:WATER), H2O, charge 0, SMILES [H]O[H]
- gibberellin A12 aldehyde (MNXM525869; chebi:57432), C20H27O3, charge -1, SMILES C=C1C[C@]23C[C@H]1CC[C@H]2[C@]1(C)CCC[C@@](C)(C(=O)[O-])[C@H]1[C@@H]3C=O
- Reduced flavin (MNXM728242; seedM:cpd21035), C12H11N4O2*, charge 0, SMILES [*]N1C2=CC(C)=C(C)C=C2NC2C(=O)NC(=O)N=C21
- O2 (MNXM735438; chebi:15379), O2, charge 0, SMILES O=O

The same reaction in each source database:
- ModelSEED rxn48426 (GA12-aldehyde monooxygenase): O2 + Gibberellin A12 aldehyde + Reduced flavin = H2O + 2 H+ + Gibberellin A12 + Flavin
